PPP1R13B: pathway-derived functional interactions
Reactome functional interaction network. Organism: Homo sapiens.

PPP1R13B acts on and is inhibited (-) by [activation, inhibition] POU4F1.
PPP1R13B is acted on by [expression control] BCL3, EP300, MEF2A, MEF2C.
PPP1R13B is functionally linked, without direction, to [same complex, same reaction, shared input] TP53.
PPP1R13B is functionally linked, without direction, to [same complex, shared input] TP63, TP73.
PPP1R13B is functionally linked, without direction, to [same reaction] CSE1L, SP1.